DSN1: pathway-derived functional interactions
Reactome functional interaction network. Organism: Homo sapiens.

- DSN1 is acted on by [catalysis, same complex, shared input] PLK1.
- DSN1 is acted on by [catalysis] CCNB1, CCNB2, CDK1, ESPL1.
- DSN1 is functionally linked, without direction, to [same complex, same reaction, shared input] CDC42, DIAPH2.
- DSN1 is functionally linked, without direction, to [same complex, shared input] AHCTF1, AURKB, B9D2, BIRC5, BUB1, BUB1B, BUB3, CDC20, CDCA5, CDCA8, CENPA, CENPC, CENPE, CENPF, CENPH, CENPI, CENPK, CENPL, CENPM, CENPN, CENPO, CENPP, CENPQ, CENPS, CENPT, CENPU, CKAP5, CLASP1, CLASP2, CLIP1, DYNC1H1, DYNC1I1, DYNC1I2, DYNC1LI1, DYNC1LI2, DYNLL1, DYNLL2, EML4, ERCC6L, INCENP, ITGB3BP, KIF18A, KIF2A, KIF2B, KIF2C, KNL1, KNTC1, MAD1L1, MAD2L1, MAPRE1, MIS12, NDC80, NDE1, NDEL1, NSL1, NUDC, NUF2, NUP107, NUP133, NUP160, NUP37, NUP43, NUP85, NUP98, PAFAH1B1, PDS5A, PDS5B, PMF1, PPP1CC, RAD21, RANBP2, RANGAP1, RCC2, RPS27, SEC13, SEH1L, SGO1, SGO2, SKA1, SKA2, SMC1A, SMC3, SPC24, SPC25, SPDL1, STAG1, STAG2, TAOK1, WAPL, XPO1, ZW10, ZWILCH, ZWINT.